Pathway: gluconeogenesis
Organism: Streptococcus pyogenes serotype M2 (strain MGAS10270)

Class: Carbohydrate biosynthesis

Member: Glucose-6-phosphate isomerase, gene pgi (MGAS10270_Spy0187), UniProt Q1JIS1, EC 5.3.1.9
  alpha-D-glucose 6-phosphate = beta-D-fructose 6-phosphate [RHEA:11816]
  Location: Cytoplasm
  Function: Catalyzes the reversible isomerization of glucose-6-phosphate to fructose-6-phosphate.
  Evidence for the pathway: by sequence model
Member: Triosephosphate isomerase, gene tpiA (MGAS10270_Spy0503), UniProt Q1JHV5, EC 5.3.1.1
  D-glyceraldehyde 3-phosphate = dihydroxyacetone phosphate [RHEA:18585]
  Location: Cytoplasm
  Function: Involved in the gluconeogenesis. Catalyzes stereospecifically the conversion of dihydroxyacetone phosphate (DHAP) to D-glyceraldehyde-3-phosphate (G3P).
  Evidence for the pathway: by sequence model
